lolitrem B biosynthetic gene cluster (FunBGCs FBGC00481)

Organism: Epichloe festucae Fl1
Core enzymes: PPPS

Genes, in cluster order
- ltmG (AFO85411.1; 334 aa, +): geranylgeranyl pyrophosphate synthase LtmG
- ltmS (AFO85412.1; 283 aa, -): hypothetical protein LtmS
- ltmM (AFO85413.1; 472 aa, +): FAD-dependent monooxygenase LtmM
- ltmK (AFO85414.1; 532 aa, +): cytochrome P450 monooxygenase LtmK

References: PMID 16765617, doi:10.1016/j.fgb.2006.04.004